Multidrug resistance pathway in Saccharomyces cerevisiae
Multidrug Resistance in Fungi . Kailash Gulshan, et al. Eukaryot Cell. 2007 Nov;6(11):1933-1942. PMC2168405, F1

Multidrug resistance pathway in Saccharomyces cerevisiae. A general scheme describing key genetic interactions regulating pleiotropic drug resistance is shown. Standard arrows indicate positive interactions, while the blunt arrows denote negative regulation. The small gray boxes represent Pdr1p/Pdr3p response elements (PDREs), and the white boxes indicate Yrr1p response elements.
